Curated chemical-gene interactions, Comparative Toxicogenomics Database
Organism: Homo sapiens

The compound results in decreased activity of protein:
- KCNH2 (PMID 28551711)

Compound: thonzonium bromide (MeSH C000609116)
